4alpha-hydroxymethyl-14alpha-methyl-cholesta-8-enol (cpd46792) in ModelSEED biochemistry

formula C29H50O2, charge 0, mass 430.713; SMILES CC(C)CCC[C@@H](C)[C@H]1CC[C@@]2(C)C3=C(CC[C@]12C)[C@@]1(C)CC[C@H](O)[C@@H](CO)[C@@H]1CC3; InChIKey JBASSMQXCFRUTA-PMIIOQGLSA-N

MetaCyc CPD-22767

Formed in:
- O2 + Reduced flavin + 4alpha,14alpha-dimethyl-cholesta-8-enol <=> H2O + H+ + Flavin + 4alpha-hydroxymethyl-14alpha-methyl-cholesta-8-enol (rxn59120)
Consumed in:
- O2 + Reduced flavin + 4alpha-hydroxymethyl-14alpha-methyl-cholesta-8-enol <=> 2 H2O + H+ + Flavin + 4alpha-formyl-14alpha-methyl-cholesta-8-enol (rxn60128)